Type: protein
Organism: Homo sapiens

Curated causal relations that act on it:
Corticotropin (Pro-opiomelanocortin) up-regulates the activity of [this protein] by binding.
  Evidence (PMID 20371771; Homo sapiens, brain): The melanocortin (MC) receptor family consists of five Gs-coupled receptors that control various physiological functions in response to four distinct agonists, adrenocorticotropic hormone (ACTH, also known as corticotrophin) and alpha, beta, and gamma melanocyte-stimulating hormone (MSH), which are derived from the proopiomelanocortin precursor protein, and two inverse agonists, agouti and agouti-related proteins

Melanotan II (chemical) up-regulates the activity of [this protein] by binding.
  Evidence (PMID 17702843; hypothalamus): Centrally administered melanotan II (MTII), a synthetic melanocortin 3/4-receptor agonist, decreases adiposity beyond that accountable by food intake decreases.

POMC (Pro-opiomelanocortin) up-regulates the activity of [this protein] by binding.
  Evidence (PMID 20371771; Homo sapiens, brain): The melanocortin (MC) receptor family consists of five Gs-coupled receptors that control various physiological functions in response to four distinct agonists, adrenocorticotropic hormone (ACTH, also known as corticotrophin) and alpha, beta, and gamma melanocyte-stimulating hormone (MSH), which are derived from the proopiomelanocortin precursor protein, and two inverse agonists, agouti and agouti-related proteins
  Evidence (PMID 20694162; Homo sapiens): α-MSH can activate both melanocortin 4 receptors ([this protein]) and melanocortin 1 receptors (MC1R)

MSH release-inhibiting hormone (small molecule) up-regulates the activity of [this protein] by chemical activation.
  Evidence (PMID 31160049; Homo sapiens, HEK-293A cell; Ligand-GPCR dataset): Here we systematically quantified ligand-induced interactions between 148 GPCRs and all 11 unique G alpha subunit C-termini. For each receptor, we probed chimeric G alpha subunit activation via a transforming growth factor-alpha (TGF alpha) shedding response in HEK293 cells lacking endogenous Gq/11- and G12/13- signaling.   We defined positive coupling if any member of the subfamily scored LogRAi ≥ -1 and negative coupling if all of the members scored LogRAi < -1 (Figure 3A-B). ROC analysis gives AUC = 0.78 (Figure S4A) when considering high-confidence known coupling data and suggested a threshold of LogRAi ≥ -1.0 for defining true couplings.   The score associated to this interaction has a LogRAi ≥ -1.0.

AGRP (Agouti-related protein) down-regulates the activity of [this protein] by binding.
  Evidence (PMID 10318826; Homo sapiens): AGRP is a potent antagonist of the melanocortin-3 receptor and the [this protein] and has also been shown to have a lesser degree of inhibitory action at the melanocortin-5 receptor.
  Evidence (PMID 20371771; Homo sapiens, brain): The melanocortin (MC) receptor family consists of five Gs-coupled receptors that control various physiological functions in response to four distinct agonists, adrenocorticotropic hormone (ACTH, also known as corticotrophin) and alpha, beta, and gamma melanocyte-stimulating hormone (MSH), which are derived from the proopiomelanocortin precursor protein, and two inverse agonists, agouti and agouti-related proteins

AGRP (Agouti-related protein) down-regulates [this protein] by binding.
  Evidence (PMID 9311920; Homo sapiens): Recombinant agouti-related protein was a potent, selective antagonist of mc3r and [this protein],.

ASIP (Agouti-signaling protein) down-regulates the activity of [this protein] by binding.
  Evidence (PMID 20371771; Homo sapiens, brain): The melanocortin (MC) receptor family consists of five Gs-coupled receptors that control various physiological functions in response to four distinct agonists, adrenocorticotropic hormone (ACTH, also known as corticotrophin) and alpha, beta, and gamma melanocyte-stimulating hormone (MSH), which are derived from the proopiomelanocortin precursor protein, and two inverse agonists, agouti and agouti-related proteins

MRAP (Melanocortin-2 receptor accessory protein) down-regulates the activity of [this protein] by binding.
  Evidence (PMID 19329486; Cricetulus griseus, CHO cell): We report that MRAP and MRAP2 can interact with all 5 MCRs. This interaction results in MC2R surface expression and signaling. In contrast, MRAP and MRAP2 can reduce MC1R, MC3R, [this protein], and MC5R responsiveness to [Nle4,D-Phe7]alpha-melanocyte-stimulating hormone (NDP-MSH). MRAP and MRAP2 can reduce the surface expression of [this protein] and also the signaling of this receptor. we observed a significant decrease in the cell-surface expression of [this protein] and MC5R in the presence of MRAP and MRAP2. It is interesting that MRAP and MRAP2 have opposite effects in the modulation of different MCR family members.

MRAP2 (Melanocortin-2 receptor accessory protein 2) down-regulates the activity of [this protein] by binding.
  Evidence (PMID 19329486; Cricetulus griseus, CHO cell): We report that MRAP and MRAP2 can interact with all 5 MCRs. This interaction results in MC2R surface expression and signaling. In contrast, MRAP and MRAP2 can reduce MC1R, MC3R, [this protein], and MC5R responsiveness to [Nle4,D-Phe7]alpha-melanocyte-stimulating hormone (NDP-MSH). MRAP and MRAP2 can reduce the surface expression of [this protein] and also the signaling of this receptor. we observed a significant decrease in the cell-surface expression of [this protein] and MC5R in the presence of MRAP and MRAP2. It is interesting that MRAP and MRAP2 have opposite effects in the modulation of different MCR family members.

GRK2 (G protein-coupled receptor kinase 2) down-regulates the activity of [this protein] by phosphorylation at Ser329 (LGGLCDLsSRY), Thr312 (RSQELRKtFKEIICC), Ser330 (GGLCDLSsRY).
  Evidence (PMID 12639913; Homo sapiens): Thr312 and Ser329/330 in the C-terminal tail of [this protein] are potential sites for PKA and GRK phosphorylation and the subsequent recruitment of β-arrestin to the activated receptor. Replacement by alanine(s) of Thr312 and Ser329/330 in the C-terminal tail resulted in an impaired sequestration of mutated receptors to agonist, whereas mutations of Thr232 or Ser306 did not. This indicates that phosphorylation of these residues by kinases is critical for the internalization of [this protein].
  Evidence (PMID 12639913; Homo sapiens): Mutagenesis studies revealed that Thr312 and Ser329/330 in the C-terminal tail are potential sites for PKA and GRK phosphorylation and may play an essential role in the recruitment of beta-arrestin to the activated receptor.

PRKACA (cAMP-dependent protein kinase catalytic subunit alpha) down-regulates the activity of [this protein] by phosphorylation at Thr312 (RSQELRKtFKEIICC), Ser329 (LGGLCDLsSRY).
  Evidence (PMID 12639913; Homo sapiens): Activation of [this protein] by agonist is associated with protein kinase A (PKA) and GRK phosphorylation of serine/threonine residues in the C-terminal tail of [this protein], followed by -arrestin and dynamin-dependent internalization of the receptor. Thr312 and Ser329/330 in the C-terminal tail of [this protein] are potential sites for PKA

Regulated entity: MC4R
Identifier: P32245
Protein name: Melanocortin receptor 4